NUDC (Homo sapiens): relations recorded in PhosphoSitePlus

NUDC has its phosphorylation controlled by AURKB [PMID 27074040]; PLK1 [PMID 12679384, 12852857, 16860740, 24069238].